A compound

[Reactions]
* 7-Deoxycylindrospermopsin + 2-Oxoglutarate + Oxygen <=> this compound + Succinate + CO2 (R12510, EC 1.14.11.70)

Name of this compound: 7-epi-Cylindrospermopsin
KEGG compound C22222
